SynGO synapse annotation of Stau1
Organism: Rattus norvegicus
Type: Gene Ontology causal activity model
Rationale: Fig.1: "Spine changes induced by Stau1 siRNA are prevented by NMDA receptor blockade and high Mg2+" Fig.2: "Impairment of FSK-induced L-LTP after Stau1 knockdown during high Mg2+ treatment" Together: mRNA binding/transporting protein Stau1 regulates spine morphology and late-LTP induction. The role in late-LTP induction is independent of the role in morphological changes. Literal: "In conclusion, we found that Stau1 involvement in spine morphogenesis is dependent on NMDA receptor-mediated plasticity in hippocampal pyramidal cells. We also found that Stau1 is required for late-LTP, independently of its role in spine morphogenesis" Note: the role as mRNA binding/transporting protein is not shown in this paper.. Experimental description: - Slice culture: The species of the cells is not stated in the paper. I have derived the species, rat, from a remark on the specificity of the shRNA sequences: "siRNA target sequences for rat were as described"
Gene products: Stau1

Annotated activities:
1. activity of Stau1 [PMID 21635779]
   part of: modification of postsynaptic structure (occurs in glutamatergic synapse (part of hippocampal formation)) [PMID 21635779]